T-box(Asp) regulon
Lactobacillus brevis ATCC 367, RegPrecise 3

Biological process: Amino acid metabolism
Effector: Asp-tRNA
Regulator family: RF00230
Regulog: T-box(Asp) - Lactobacillaceae
Regulator type: RNA regulatory element
Size: 2 genes in 1 operons
Method: comparative genomics reconstruction; positions are relative to the first gene's start codon

Regulated operons:
Operon hisS-aspS
  Element: GATTGCCAAAGAGAA... at -238 (score 63.9)
  hisS (LVIS_0735): Histidyl-tRNA synthetase (EC 6.1.1.21)
  aspS (LVIS_0736): Aspartyl-tRNA synthetase (EC 6.1.1.12)
